chromomycin A3 biosynthetic gene cluster from Streptomyces griseus subsp. griseus (MIBiG BGC0000210)

Organism: Streptomyces griseus subsp. griseus (NCBI taxon 67263)
Biosynthetic class: PKS, Type II; saccharide, oligosaccharide (glycosyltransferase cmmGI (evidence: Knock-out construct); glycosyltransferase cmmGIII (evidence: Knock-out construct); glycosyltransferase cmmGIV (evidence: Knock-out construct); glycosyltransferase cmmGII (evidence: Knock-out construct))
Locus: AJ578458.1. Evidence linking the locus to the compound: Knock-out studies; Enzymatic assays
Annotation: completeness complete, quality questionable.

Compounds
chromomycin A3: C57H82O26, 1182.5094 Da; SMILES [H][C@]1(CC2=C(C(O)=C3C(O)=C(C)C(O[C@H]4C[C@@H](OC(C)=O)[C@@H](O[C@@H]5C[C@@H](O)[C@@H](OC)[C@@H](C)O5)[C@@H](C)O4)=CC3=C2)C(=O)[C@H]1O[C@H]1C[C@@H](O[C@H]2C[C@@H](O[C@H]3C[C@](C)(O)[C@@H](OC(C)=O)[C@H](C)O3)[C@H](O)[C@@H](C)O2)[C@H](O)[C@@H](C)O1)[C@H](OC)C(=O)[C@@H](O)[C@@H](C)O; bioactivity: antibacterial, antifungal, cytotoxic; database ids npatlas:NPA016129, pubchem:5351560

Genes, in cluster order
cmmY (CAE17518.1; 258 aa, - strand): cyclase
cmmTI (CAE17519.1; 252 aa, - strand): ketoreductase. predicted role: biosynthetic, additional; domain order PKS_KR
cmmS (CAE17520.1; 83 aa, - strand): acyl carrier protein. predicted role: biosynthetic, additional; domain order ACP
cmmV (CAE17521.1; 460 aa, + strand): NDP-2,3-dehydratase
cmmW (CAE17522.1; 336 aa, + strand): NDP-3-ketoreductase. predicted role: biosynthetic, additional
cmmUII (CAE17523.1; 251 aa, + strand): NDP-4-ketoreductase. predicted role: biosynthetic, additional; domains RmlD_sub_bind
cmmOI (CAE17524.1; 415 aa, + strand): oxygenase. predicted role: biosynthetic, additional
cmmX (CAE17525.1; 142 aa, + strand): cyclase
cmmK (CAE17526.1; 422 aa, - strand): ketosynthase. predicted role: biosynthetic; domain order PKS_KS(Modular-KS)
cmmP (CAE17527.1; 422 aa, - strand): ketosynthase. predicted role: biosynthetic; domain order PKS_KS(Iterative-KS)
cmmE (CAE17528.1; 326 aa, - strand): NDP-4,6-dehydratase. predicted role: biosynthetic, additional; domain order NAD_binding_4
cmmD (CAE17529.1; 355 aa, - strand): NDP-glucose synthase. predicted role: biosynthetic, additional; domains NTP_transf_3
cmmMIII (CAE17530.1; 250 aa, + strand): sugar O-methyltransferase. role: tailoring (shown by knock-out; other in vivo study)
cmmRI (CAE17531.1; 300 aa, - strand): transcriptional regulator. role: regulation (shown by knock-out; other in vivo study)
cmmMII (CAE17532.1; 342 aa, + strand): C-methyltransferase. predicted role: biosynthetic, additional
cmmUI (CAE17533.1; 249 aa, + strand): NDP-4-ketoreductase. predicted role: biosynthetic, additional; domains RmlD_sub_bind
cmmMI (CAE17534.1; 357 aa, + strand): O-methyltransferase. predicted role: biosynthetic, additional
cmmGI (CAE17535.1; 393 aa, + strand): glycosyltransferase. role: tailoring (shown by knock-out); domains MGT
cmmOIV (CAE17536.1; 506 aa, + strand): oxygenase. role: tailoring (shown by knock-out; activity assay)
cmmWI (CAE17537.1; 327 aa, + strand): side-chain ketoreductase. role: tailoring (shown by knock-out)
cmmLI (CAE17538.1; 413 aa, + strand): acyl CoA ligase. predicted role: biosynthetic, additional; domain order AMP-binding
cmrB (CAE17539.1; 250 aa, - strand): membrane protein. predicted role: transport
cmrA (CAE17540.1; 325 aa, - strand): ATP-binding protein. predicted role: transport
cmmRII (CAE17541.1; 198 aa, - strand): transcriptional regulator. role: regulation (shown by knock-out; other in vivo study)
cmrX (CAE17542.1; 826 aa, + strand): UV-repair protein. role: resistance/immunity (shown by knock-out; other in vivo study)
cmmC (CAE17543.1; 408 aa, + strand): NDP-C-methyltransferase
cmmUIII (CAE17544.1; 356 aa, - strand): NDP-4-ketoreductase. predicted role: biosynthetic, additional; domains RmlD_sub_bind
cmmGIII (CAE17545.1; 397 aa, - strand): glycosyltransferase. role: tailoring (shown by knock-out); domains MGT
cmmA (CAE17546.1; 422 aa, - strand): acetyltransferase. role: tailoring (shown by knock-out; activity assay)
cmmGIV (CAE17547.1; 421 aa, - strand): glycosyltransferase. role: tailoring (shown by knock-out); domains MGT
cmmGII (CAE17548.1; 396 aa, + strand): glycosyltransferase. role: tailoring (shown by knock-out); domains MGT
cmmF (CAE17549.1; 209 aa, + strand): NDP-5-epimerase. predicted role: biosynthetic, additional; domains dTDP_sugar_isom
cmmOII (CAE17550.1; 557 aa, + strand): oxygenase. predicted role: biosynthetic, additional; domains DAO
cmmTII (CAE17551.1; 253 aa, + strand): ketoreductase. predicted role: biosynthetic, additional; domain order PKS_KR
cmmQ (CAE17552.1; 318 aa, + strand): aromatase. predicted role: biosynthetic, additional; domain order Polyketide_cyc2
cmmLII (CAE17553.1; 528 aa, + strand): acyl CoA ligase. predicted role: biosynthetic, additional; domain order AMP-binding

References: PMID 21342468, PMID 21244022, PMID 17768249, PMID 16391039, PMID 15255901, PMID 15112992